A KEGG ortholog group

[Functional classification]
* KEGG Orthology (KO) > Brite Hierarchies > Protein families: signaling and cellular processes > Secretion system
* Secretion system > Type II secretion system > Pilin secretion/fimbrial assembly protein

The ortholog described above: pilus assembly protein FimV
KEGG ortholog K08086
Symbol: fimV

[Genes in model organisms]
* Pseudomonas aeruginosa PAO1: fimV, PA3340

[Cross-references]
* COG: COG3170

[References]
* Semmler ABT et al. Identification of a novel gene, fimV, involved in twitching motility in Pseudomonas aeruginosa. Microbiology 146 ( Pt 6):1321-1332 (2000) doi:10.1099/00221287-146-6-1321
* Wehbi H et al. The peptidoglycan-binding protein FimV promotes assembly of the Pseudomonas aeruginosa type IV pilus secretin. J Bacteriol 193:540-50 (2011) doi:10.1128/JB.01048-10
